Engineered biosynthetic pathways for pterostilbene starting from l-tyrosine in E
De novo biosynthesis of pterostilbene in an Escherichia coli strain using a new resveratrol O-methyltransferase from Arabidopsis. Kyung Taek Heo, et al. Microb Cell Fact. 2017;16:30. PMC5312575, F1

Engineered biosynthetic pathways for pterostilbene starting from l-tyrosine in E. coli and the proposed ferulic acid biosynthetic pathway. TAL (tyrosine ammonia-lyase), CCL (p-coumarate: CoA ligase), STS (stilbene synthases), ROMT (resveratrol O-methyltransferases), p-coumarate 3-hydroxylase (C3H), COMT (caffeic acid methyltransferase). Bold arrows are genes used in this study
